Pathway figure: Graphic representation of the classic modes of insulin, IGF-1, and IGF-2 signal transduction
Paper: A Twenty-First Century Cancer Epidemic Caused by Obesity: The Involvement of Insulin, Diabetes, and Insulin-Like Growth Factors. Rosalyne L. Westley, et al. Int J Endocrinol. 2013;2013:632461. PMC3747439, F8
Candidate Homo sapiens genes, from OCR of the figure and alias matching: AKT1, AKT3, AKT2

Caption: Graphic representation of the classic modes of insulin, IGF-1, and IGF-2 signal transduction. Insulin binds to the ectodomain of the insulin receptor and activates both the PI3-kinase and Akt pathway (blue) and the Ras and MAP kinase pathway (salmon pink). Activation of the Akt pathway results in translocation of GLUT4-positive intracellular vesicles to the plasma membrane and increased uptake of glucose, activation of glycogen synthase kinase 3 and the conversion of glucose to glycogen, and activation of pyruvate dehydrogenase and acetyl-CoA carboxylase and the conversion of glucose into the substrate for fatty acid synthesis. Activation of the MAP kinase pathway leads to increased expression of enzymes in the glycolytic pathway and preferential metabolism of glucose for energy. IGF-1 or IGF-2 (IGFs) bind to the ectodomain of type I IGF receptor and activate both the PI3-kinase and Akt pathway (blue) and the Ras and MAP kinase pathway (salmon pink). Activation of the Akt pathway results in inhibition of the Bcl-2 family of stress detection proteins and activation of GSK3β, both of which increase cell survival. Activation of the MAP kinase pathway leads to increased expression of genes that encode proteins important in regulation of cell cycle progression and hence to increased proliferation.
